Pathway figure: Mesenchymal stem cell-derived exosomes: a promising vector in treatment for diabetes and its microvascular complications
Paper: Mesenchymal stem cell-derived exosomes: a promising vector in treatment for diabetes and its microvascular complications. Xinjie Cui, et al. Am J Transl Res. 2021;13(5):3942-3953. PMC8205700, F4
Candidate Homo sapiens genes, from OCR of the figure and alias matching: SMAD2, ZEB2, MTOR, TLR4, VEGFA

Caption: Mechanism of preventing DN progression mediated by MSC-exos. MSC-exos with miR-let7 and miR-215-5p can inhibit the deposition of the extracellular matrix (ECM) and epithelial-mesenchymal transition (EMT) by downregulating the TGF-β signaling pathway and Zinc finger E box-binding homeobox 2 (ZEB2); MSC-exos with miR-486 and microRNA-26a-5p can repress the apoptosis of podocytes through autophagy activation and the downregulation of the TLR4/NF-κB pathway; in addition, they can repress proinflammatory cytokine and profibrotic factor levels to prevent early diabetic nephropathy (DN).
